Enzyme: fructan beta-(2,1)-fructosidase
EC 3.2.1.153
Class: Hydrolases > Glycosylases > Glycosidases, i.e. enzymes that hydrolyse O- and S-glycosyl compounds
Systematic name: beta-(2->1)-D-fructan fructohydrolase
Also called: beta-(2-1)-D-fructan fructohydrolase; beta-(2-1)fructan exohydrolase; inulinase; 1-FEH II; 1-fructan exohydrolase; 1-FEH w1; 1-FEH w2; beta-(2-1)-linkage-specific fructan-beta-fructosidase; beta-(2,1)-D-fructan fructohydrolase

Reaction:
  Hydrolysis of terminal, non-reducing (2->1)-linked beta-D-fructofuranose residues in fructans

Comment:
  Possesses one of the activities of EC 3.2.1.80, fructan beta-fructosidase. While the best substrates are the inulin-type fructans, such as 1-kestose [beta-D-fructofuranosyl-(2->1)-beta-D-fructofuranosyl alpha-D-glucopyranoside] and 1,1-nystose [beta-D-fructofuranosyl-(2->1)-beta-D-fructofuranosyl-(2->1)-beta-D-fructofuranosyl alpha-D-glucopyranoside], some (but not all) levan-type fructans can also be hydrolysed, but more slowly [see EC 3.2.1.154, fructan beta-(2,6)-fructosidase]. Sucrose, while being a very poor substrate, can substantially inhibit enzyme activity in some cases.

Orthologs:
  fructan beta-(2,1)-fructosidase (K20848)

History:
  EC 3.2.1.153 created 2005

References:
  De Roover J et al. Purification and properties of a second fructan exohydrolase from the roots of Cichorium intybus. Physiol Plant 106:28-34 (1999)
  Van Den Ende W et al. Fructan 1-exohydrolases. beta-(2,1)-trimmers during graminan biosynthesis in stems of wheat? Purification, characterization, mass mapping, and cloning of two fructan 1-exohydrolase isoforms. Plant Physiol 131:621-31 (2003) PMID:12586886
